Hk1 (MGI:MGI:96103)
Organism: Mus musculus
Type: Gene Ontology causal activity model

Annotated activities:
- Hk1 has glucokinase activity; occurs in sperm [direct assay: PMID 18509164]
- Hk1 has hexokinase activity [author statement supported by traceable reference: PMID 12420306]
- Hk1 has hexokinase activity; occurs in blood [direct assay: PMID 15155459]
- Hk1 has hexokinase activity; occurs in liver [direct assay: PMID 18165236]
- Hk1 acts causally upstream of or within glycolytic process [author statement supported by traceable reference: PMID 12420306]
- Hk1 acts causally upstream of or within glycolytic process (occurs in sperm) [curator inference: PMID 18509164]
- Hk1 has protein binding; input Pfkm; occurs in sperm [physical interaction: PMID 19889946]
- Hk1 has protein binding; input Rabl2; occurs in testis [physical interaction: PMID 23055941]
Other statements:
- Hk1 (located in cilium (part of sperm)) [direct assay: PMID 16687649]
- Hk1 (located in cytosol) [direct assay: PMID 12420306]
- Hk1 (located in membrane raft (part of sperm)) [direct assay: PMID 19144954]
- Hk1 (located in mitochondrion (part of brain)) [high throughput direct assay: PMID 14651853]
- Hk1 (located in mitochondrion (part of heart)) [high throughput direct assay: PMID 14651853]
- Hk1 (located in mitochondrion (part of liver)) [high throughput direct assay: PMID 14651853]
- Hk1 (located in mitochondrion (part of metanephros)) [high throughput direct assay: PMID 14651853]
- Hk1 (located in mitochondrion) [direct assay: PMID 12420306]
- Hk1 (located in mitochondrion) [high throughput direct assay: PMID 18614015]
- Hk1 (located in sperm principal piece (part of sperm)) [direct assay: PMID 19889946]